ST6GAL1
Organism: Homo sapiens
Modification: glycosylation
Protein name: Beta-galactoside alpha-2,6-sialyltransferase 1

Substrates and sites (the sources may list a subunit or partner of the modifying enzyme):
1. CD22: Asn101 [SIGNOR; PMID 8702538]